SEMA4A (Homo sapiens): relations recorded in Comparative Toxicogenomics Database
This database curates links between chemicals and genes. Its gene-to-gene pairs are inferred by rule, often only because both genes are linked to the same chemical, so the cited papers may not show a direct effect.

SEMA4A has its expression controlled by TGFB1 [PMID 30165855].
SEMA4A is affected by 17beta-estradiol [PMID 22217510, 30165855]; Arsenic [PMID 32525701]; Licochalcone B [PMID 33647349]; N(alpha)-methyl-L-tryptophan [PMID 31054353]; Zinc deficiency [PMID 22171008]; aflatoxin B1 [PMID 30157460]; aristolochic acid A [PMID 33212167]; benzo[a]pyrene [PMID 27901495]; bromoacetate [PMID 19753638]; hydralazine [PMID 17183730]; methotrexate [PMID 17400583]; niclosamide [PMID 36318118]; norethisterone acetate [PMID 22217510]; ozone [PMID 26035830]; silicon dioxide [PMID 25895662]; sunitinib [PMID 31533062]; urethane [PMID 28818685]; valproic acid [PMID 17183730, 29154799].